Ubiquinone biosynthesis in Candida glabrata (strain ATCC 2001 / BCRC 20586 / JCM 3761 / NBRC 0622 / NRRL Y-65 / CBS 138) (Yeast) (Nakaseomyces glabratus)

Class: Cofactor biosynthesis

Member: Ubiquinone biosynthesis protein COQ4, mitochondrial, gene COQ4 (CAGL0F05423g), UniProt Q6FU88, EC 4.1.1.130
  a 4-hydroxy-3-methoxy-5-(all-trans-polyprenyl)benzoate + H(+) = a 2-methoxy-6-(all-trans-polyprenyl)phenol + CO2 [RHEA:81179]
  Cofactors: Zn(2+)
  Location: Mitochondrion inner membrane; Peripheral membrane protein; Matrix side
  Evidence for the pathway: by sequence model
